Arginine and proline metabolism in Corynebacterium striatum
Subsystem of iCstrKCNa01FB23 (BioModels MODEL2304270005), a genome-scale metabolic model of Corynebacterium striatum. It holds 13 reactions and 6 genes.

reaction | equation | compartment | EC | gene rule | PMID
Adenosylmethionine decarboxylase | S-Adenosyl-L-methionine + H+ → S-Adenosylmethioninamine + CO2 | cytosol | 4.1.1.50 | - | -
Spermidine synthase | S-Adenosylmethioninamine + Putrescine → 5-Methylthioadenosine + H+ + Spermidine | cytosol | 2.5.1.16 | WP_086890336 | -
Arginase | L-Arginine + H2O → Ornithine + Urea | cytosol | 3.5.3.1 | - | -
Putrescine Transaminase | 2-Oxoglutarate + Putrescine → 4-Aminobutanal + L-Glutamate | cytosol | 2.6.1.82 | - | -
4-Aminobutyraldehyde:NAD+ oxidoreductase | 4-Aminobutanal + H2O + NADP+ → 4-Aminobutanoate + 2 H+ + NADPH | cytosol | 1.2.1.3 | WP_005529733 | -
Glutamate 5-kinase | ATP + L-Glutamate → ADP + L-Glutamate 5-phosphate | cytosol | 2.7.2.11 | WP_086890888 | -
Glutamate-5-semialdehyde dehydrogenase | L-Glutamate 5-phosphate + H+ + NADPH → L-Glutamate 5-semialdehyde + NADP+ + Phosphate | cytosol | 1.2.1.41 | WP_086890893 | -
L-glutamate 5-semialdehyde dehydratase (spontaneous) | L-Glutamate 5-semialdehyde → 1-Pyrroline-5-carboxylate + H+ + H2O | cytosol | - | none (spontaneous) | -
1-pyrroline-5-carboxylate dehydrogenase | 1-Pyrroline-5-carboxylate + 2 H2O + NAD+ → L-Glutamate + H+ + NADH | cytosol | 1.5.1.12 | WP_086890632 | -
Pyrroline-5-carboxylate reductase | 1-Pyrroline-5-carboxylate + 2 H+ + NADPH → NADP+ + L-Proline | cytosol | 1.5.1.2 | WP_086892142 | -
Proline dehydrogenase | FAD + L-Proline → 1-Pyrroline-5-carboxylate + FADH2 + H+ | cytosol | 1.5.99.8 | WP_086890632 | -
Pyrroline-5-carboxylate reductase(nadh) | 1-Pyrroline-5-carboxylate + 2 H+ + NADH → NAD+ + L-Proline | cytosol | 1.5.99.8 | WP_086892142 | -
PUTA3 | L-Glutamate 5-semialdehyde + H2O + NAD+ → L-Glutamate + 2 H+ + NADH | cytosol | 1.2.1.88 | WP_086890632 | -